carotenoid beta-ring:acceptor oxidoreductase/methyltranferase (phi-ring forming)
KEGG reaction R12115

[Equation]
Carotenoid beta-end group + 2 Acceptor <=> Carotenoid phi-end group + 2 Reduced acceptor

[Compounds]
- Acceptor (C00028)
- Reduced acceptor (C00030)
- Carotenoid beta-end group (C21915, C19H27R)
- Carotenoid phi-end group (C21916, C19H23R)

[Enzymes]
- carotenoid phi-ring synthase (EC 1.3.99.39)
